Caption: Partial glycolytic and pentose phosphate pathway enzymes in C. stercorarium DSM8532 T. Boxes show metabolic intermediates while lines indicate catalysis, with segmented lines joined by hollow circles indicating multi-enzyme complexes and parallel lines indicating enzymes with identical annotated functions (not all shown for visual clarity). Filled boxes indicate enzyme co-factors. Numbers indicate locus tag (ie. Clst_####). Colour of lines indicates percent coverage of gene by mapped peptides. A. Glycolysis, cellobiose/glucose to PEP, B. Pentose phosphate pathway, oxidative and non-oxidative. Gene symbols: cep = cellobiose phosphorylase, pmu = phosphoglucomutase, glk = glucokinase, gpi = glucose-6-phosphate isomerase, pfk = phosphofructokinase, fba = fructose bisphosphate aldolase, tpi, triosephosphate isomerase, gap = glyceraldehyde-3-phosphate dehydrogenase, pgk = phosphoglycerate kinase, pgm = phosphoglycerate mutase, eno = enolase, ari = arabinose isomerase, rik = ribulose kinase, xyi = xylose isomerase, xyk = xylulose kinase, rep = ribulose-5-phosphate 4-epimerase, rpe = ribulose-5-phosphate 3-epimerase, gpd = glucose-6-phosphate 1-dehydrogenase, pgl = 6-phosphogluconolactonase, pdg = 6-phosphogluconate dehydrogenase, rpi = ribose-5-phosphate isomerase B, trk = transketolase, tal = transaldolase.
Paper: Enhanced whole genome sequence and annotation of Clostridium stercorarium DSM8532T using RNA-seq transcriptomics and high-throughput proteomics. John J Schellenberg, et al. BMC Genomics. 2014;15(1):567. PMC4102724, F4
Pathway figure: Partial glycolytic and pentose phosphate pathway enzymes in C
